Curated chemical-gene interactions, Comparative Toxicogenomics Database
Organism: Palaemon elegans

The compound results in decreased expression of mRNA:
- CASP3, CTBS, HSP40, HSP70 (PMID 28939506)

The compound results in increased expression of mRNA:
- CYP6A18, ITP (PMID 28939506)

Compound: teflubenzuron (MeSH C052595)
